(GlcA4Me)1 (Xyl)2 (Xyl-onic)1
KEGG glycan G08878

Properties:
  Mass: 620.5
  Composition: (GlcA4Me)1 (Xyl)2 (Xyl-onic)1

Cross-references:
  CCSD
  GlyTouCan: G32556UE
  JCGGDB: JCGG-STR014327
